Pathway figure: Attenuation effect of potassium 2‐(1‐hydroxypentyl)‐benzoate in a mouse model of diabetes‐associated cognitive decline: The protein expression in the brain
Paper: The attenuation effect of potassium 2‐(1‐hydroxypentyl)‐benzoate in a mouse model of diabetes‐associated cognitive decline: The protein expression in the brain. Wenwen Yu, et al. CNS Neurosci Ther. 2022 Jul;28(7):1108-1123. PMC9160457, F9
Possible Homo sapiens genes, matched automatically to the figure's text: HINT1, DRP2, LAMTOR2, MTOR, HAGH, CLASP2
Possible Mus musculus genes, matched automatically to the figure's text: Hint1, Drp2, Lamtor2, Mtor, Hagh, Clasp2

Caption: HINT1, HAGH, EB1, DRP2, and LAMTOR2 take part in PI3K/Akt/ GSK3β signaling pathway. HINT can suppress the activity of GSK3β and play a role in neuroprotection. LAMTOR2 is crucial for Akt/mTOR signaling activation and influences endosomal biogenesis and receptor trafficking. HAGH takes part in the scavenging system of methylglyoxal (MG) which is by PI3K/AKT/mTOR signaling. DRP2 is a brain‐specific substrate of GSK3 and Cyclin‐Dependent Kinase 5 (CDK 5) and takes part in axon elongation. GSK‐3β regulates the activity of CLIP‐associating protein 2 (CLASP2) and the interaction of CLASP2 and EB1 is necessary for the regulation of microtubule dynamics. Go proteins are required for the activation of MAPKs and NF‐κB
